RHEA:31447: 6-amino-2-oxohexanoate + H2O2 = 5-aminopentanoate + CO2 + H2O

Left side:
- 6-amino-2-oxohexanoate [6-amino-2-oxohexanoic acid zwitterion]: CHEBI:58183; formula C6H11NO3, charge 0; SMILES [NH3+]CCCCC(=O)C(=O)[O-]
- H2O2 [hydrogen peroxide]: CHEBI:16240; formula H2O2, charge 0; SMILES OO
Right side:
- 5-aminopentanoate [5-aminopentanoic acid zwitterion]: CHEBI:356010; formula C5H11NO2, charge 0; SMILES [NH3+]CCCCC(=O)[O-]
- CO2 [carbon dioxide]: CHEBI:16526; formula CO2, charge 0; SMILES O=C=O
- H2O [water]: CHEBI:15377; formula H2O, charge 0; SMILES O
Reaction SMILES (left to right): [NH3+]CCCCC(=O)C(=O)[O-].[H]OO[H]>>[NH3+]CCCCC(=O)[O-].O=C=O.[H]O[H]
Status: approved, chemically balanced.
Cross-references: MetaCyc RXN-8243
